Organism: Homo sapiens

Regulation collected from pathway and interaction resources:
- FOXP3 (Forkhead box protein P3) regulates transcription of [this gene product] [HTRIdb; PMID 20554955]

Intercellular roles and location: intracellular, transmembrane

Target: CACUL1
Identifier: Q86Y37
Protein name: CDK2-associated and cullin domain-containing protein 1